Reaction: S-Adenosyl-L-methionine + Cobalt-precorrin 4 <-> S-Adenosyl-L-homocysteine + Cobalt-precorrin 5 (SABIO-RK)